Pathway: L-methionine biosynthesis via de novo pathway
Organism: Sphingobium sp. (strain NBRC 103272 / SYK-6)

Class: Amino-acid biosynthesis

Member: 5,10-methylenetetrahydrofolate reductase, gene metF, UniProt G2IQS8, EC 1.5.1.54
  (6R)-5,10-methylene-5,6,7,8-tetrahydrofolate + NADH + H(+) => (6S)-5-methyl-5,6,7,8-tetrahydrofolate + NAD(+) [RHEA:19821]
  Cofactors: FAD
  Function: Catalyzes the NADH-dependent reduction of 5,10-methylenetetrahydrofolate to 5-methyltetrahydrofolate. Is required to provide the methyl group necessary for methionine synthetase to convert homocysteine to methionine; the methyl group is given by 5-methyltetrahydrofolate (By similarity). Is required for Sphingobium SYK-6 to grow on vanillate or syringate as the sole source of carbon (Ref.3).
  Evidence for the pathway: by similarity
